A lipid-related gene of Mus musculus (LIPID MAPS Proteome Database).

EC Number: 2.3.1.-
Function: Has transacylase and calcium-independent phospholipase A2 activity. Catalyzes the formation of 1-O-acyl-N- acetylsphingosine and the concomitant release of a lyso- phospholipid. {ECO:0000269 PubMed:11790796}.
Ptm: N-glycosylated. {ECO:0000269 PubMed:11790796}.
Similarity: Belongs to the AB hydrolase superfamily. Lipase family. {ECO:0000305}.
Subcellular Location: Secreted {ECO:0000250}. Lysosome.
KEGG pathways: Glycerophospholipid metabolism; Lysosome
GO function: calcium-independent phospholipase A2 activity (IDA); O-acyltransferase activity (ISS)
GO process: ceramide metabolic process (IDA); fatty acid metabolic process (IEA); phosphatidylcholine metabolic process (IEA)
GO component: extracellular vesicular exosome (IEA); lysosome (ISS); mitochondrion (IDA)
Domains: Alpha/Beta hydrolase fold; Lecithin:cholesterol/phospholipid:diacylglycerol acyltransferase

This is Pla2g15, phospholipase A2, group XV (Mus musculus).